MNXR204796: reaction in the MetaNetX namespace

Reaction: NADH (MNXM10) + acetyl-CoA (MNXM1104266) + FADH2 (MNXM1105762) + (3Z)-hexenoyl-CoA (MNXM1364160) + 3 H(+) (MNXM1) = FAD (MNXM1364149) + 5-octenoylcoa (MNXM1560690) + CoA (MNXM727276) + NAD(+) (MNXM8) + H2O (WATER)
Mass and charge balanced.
Compounds:
- NADH (MNXM10; chebi:57945), C21H27N7O14P2, charge -2, SMILES NC(=O)C1=CN([C@@H]2O[C@H](COP(=O)([O-])OP(=O)([O-])OC[C@H]3O[C@@H](N4C=NC5=C4N=CN=C5N)[C@H](O)[C@@H]3O)[C@@H](O)[C@H]2O)C=CC1
- acetyl-CoA (MNXM1104266; chebi:57288), C23H34N7O17P3S, charge -4, SMILES CC(=O)SCCNC(=O)CCNC(=O)[C@H](O)C(C)(C)COP(=O)([O-])OP(=O)([O-])OC[C@H]1O[C@@H](N2C=NC3=C2N=CN=C3N)[C@H](O)[C@@H]1OP(=O)([O-])[O-]
- FADH2 (MNXM1105762; chebi:58307), C27H33N9O15P2, charge -2, SMILES CC1=CC2=C(C=C1C)N(C[C@H](O)[C@H](O)[C@H](O)COP(=O)([O-])OP(=O)([O-])OC[C@H]1O[C@@H](N3C=NC4=C3N=CN=C4N)[C@H](O)[C@@H]1O)C1=C(N2)C(=O)NC(=O)N1
- (3Z)-hexenoyl-CoA (MNXM1364160; chebi:85415), C27H40N7O17P3S, charge -4, SMILES CC/C=C\CC(=O)SCCNC(=O)CCNC(=O)[C@H](O)C(C)(C)COP(=O)([O-])OP(=O)([O-])OC[C@H]1O[C@@H](N2C=NC3=C2N=CN=C3N)[C@H](O)[C@@H]1OP(=O)([O-])[O-]
- H(+) (MNXM1; mnx:PROTON), H, charge 1, SMILES [H+]
- FAD (MNXM1364149; chebi:57692), C27H33N9O15P2, charge 0, SMILES CC1=CC2=C(C=C1C)N(C[C@H](O)[C@H](O)[C@H](O)COP(=O)(O)OP(=O)(O)OC[C@H]1O[C@@H](N3C=NC4=C3N=CN=C4N)[C@H](O)[C@@H]1O)C1=NC(=O)NC(=O)C1=N2
- 5-octenoylcoa (MNXM1560690; vmhM:octe5coa), C29H44N7O17P3S, charge -4, SMILES CC/C=C/CCCC(=O)SCCN=C([O-])CCN=C([O-])[C@H](O)C(C)(C)COP(=O)(O)OP(=O)(O)OC[C@H]1O[C@@H](N2C=NC3=C(N)N=CN=C32)[C@H](O)[C@@H]1OP(=O)([O-])[O-]
- CoA (MNXM727276; chebi:57287), C21H32N7O16P3S, charge -4, SMILES CC(C)(COP(=O)([O-])OP(=O)([O-])OC[C@H]1O[C@@H](N2C=NC3=C2N=CN=C3N)[C@H](O)[C@@H]1OP(=O)([O-])[O-])[C@@H](O)C(=O)NCCC(=O)NCCS
- NAD(+) (MNXM8; chebi:57540), C21H26N7O14P2, charge -1, SMILES NC(=O)C1=CC=C[N+]([C@@H]2O[C@H](COP(=O)([O-])OP(=O)([O-])OC[C@H]3O[C@@H](N4C=NC5=C4N=CN=C5N)[C@H](O)[C@@H]3O)[C@@H](O)[C@H]2O)=C1
- H2O (WATER; mnx:WATER), H2O, charge 0, SMILES [H]O[H]

The same reaction in each source database:
- VMH FAOXC81C61m: Water + Nicotinamide adenine dinucleotide + Coenzyme A + Flavin adenine dinucleotide oxidized + 5-octenoylcoa => h + Nicotinamide adenine dinucleotide - reduced + Acetyl-CoA + Flavin adenine dinucleotide reduced + 3-hexenoylcoa
